Pathway: nucleotide-sugar metabolism
Organism: Streptococcus pyogenes serotype M18 (strain MGAS8232)

Class: Carbohydrate metabolism

Member: UTP--glucose-1-phosphate uridylyltransferase 1, gene hasC1 (spyM18_2240), UniProt Q8NKW9, EC 2.7.7.9
  alpha-D-glucose 1-phosphate + UTP + H(+) = UDP-alpha-D-glucose + diphosphate [RHEA:19889]
Member: UTP--glucose-1-phosphate uridylyltransferase 2, gene hasC2 (spyM18_0210), UniProt P67070, EC 2.7.7.9
  alpha-D-glucose 1-phosphate + UTP + H(+) = UDP-alpha-D-glucose + diphosphate [RHEA:19889]
